Proposed model for the regulation of synaptic restructuring by Wnt during learning (from )
Developmental pathway genes and neural plasticity underlying emotional learning and stress-related disorders. Marissa E. Maheu, et al. Learn Mem. 2017 Sep;24(9):492-501. PMC5580529, F3

Proposed model for the regulation of synaptic restructuring by Wnt during learning (from ). (A) When extracellular Wnt is maintained at basal levels, the proteasomal degradation of β-catenin by Gsk-3 is inhibited, allowing β-catenin to stabilize cadherin at the synapse. During learning Wnt levels are transiently decreased, resulting in the destabilization and phosphorylation of β-catenin, which in turn destabilizes cadherin, temporarily rendering the synapse labile until basal Wnt levels are reinstated. (B) Inhibiting the recovery of Wnt signaling following the transient decrease that occurs during learning via, for instance, administration of the Wnt antagonist Dkk1, prevents reinitiation of the stable phase and impairs memory consolidation. (C) Inhibiting the transient decrease of Wnt during learning likewise inhibits consolidation, but does so by preventing destabilization of β-catenin and, thus, the initiation of the labile phase itself.

Possible Homo sapiens genes, matched automatically to the figure's text: GSK3B, APC, CTNNB1
